Organism: Homo sapiens

Regulation collected from pathway and interaction resources:
Binding partners, no direction known: APOA1 [HPRD, SPIKE; PMID 9325276, 16189514]

Intercellular roles and location: ecm, extracellular, intracellular, secreted, transmembrane, transmembrane predicted

Target: APOL1
Identifier: O14791
Protein name: Apolipoprotein L1